Polypeptide chain elongation in Delftia acidovorans (strain DSM 14801 / SPH-1)

Class: Protein biosynthesis

Member: Elongation factor P, gene efp (Daci_2871), UniProt A9BVZ6
  Location: Cytoplasm
  Function: Involved in peptide bond synthesis. Stimulates efficient translation and peptide-bond synthesis on native or reconstituted 70S ribosomes in vitro. Probably functions indirectly by altering the affinity of the ribosome for aminoacyl-tRNA, thus increasing their reactivity as acceptors for peptidyl transferase.
  Evidence for the pathway: by sequence model
